E3 ubiquitin ligase: TRIM33 (tripartite motif containing 33)
Species: Homo sapiens
Database: UbiBrowser, known E3 ligase substrates
Description: E3 family: RING

Substrates (4):
- ANXA2 (annexin A2): Intriguingly, Trim33 induced lysine 63 (K63)-linked ubiquitination of Annexin A2 (Anxa2), which promoted its interaction with p50/p65 subunits of NF-kappaB, favoured the retention of p50/p65 in the nucleus and promoted the expression of inflammation-related NF-kappaB downstream genes.; PMID 36096861
- CTNNB1 (catenin beta 1): Here we demonstrate that the tripartite motif-containing protein 33 (TRIM33), acting as an E3 ubiquitin ligase, reduces the abundance of nuclear beta-catenin protein; PMID 25639486
- DHX33 (DEAH-box helicase 33): The ubiquitination of DHX33 by TRIM33 is lysine 63 specific and is required for the formation of the DHX33-NLRP3 inflammasome complex.; PMID 25172487
- SMAD4 (SMAD family member 4): Deubiquitinates monoubiquitinated SMAD4, opposing the activity of E3 ubiquitin-protein ligase TRIM33
